Caption: The mechanism by which interleukin 6 (IL‐6) , secreted by tumor‐associated macrophages (TAMs), regulates the expression of programmed cell death ligand 1 (PD‐L1) through the mitogen‐activated protein kinase (MAPK) and Janus‐activated kinase (JAK)–signal transducers and activators of transcription 3 (STAT3) signaling pathway. ERK, extracellular signal–regulated kinase; JNK, C‐Jun NH(2)–terminal kinase
Paper: Interleukin 6 regulates the expression of programmed cell death ligand 1 in thyroid cancer. Guo‐Qiang Zhang, et al. Cancer Sci. 2021 Mar;112(3):997-1010. PMC7935800, F9
Pathway figure: Interleukin 6 regulates the expression of programmed cell death ligand 1 in thyroid cancer
